[Methionine synthase]-cob(I)alamin (cpd12872) in ModelSEED biochemistry

formula C69H99CoN17O16PR2, charge 3, mass 0.0; SMILES *NC(=O)[C@H](Cc1c[nH]c[nH+]1)NC(*)=O.C/C1=C2/[N]([Co+])C([C@H](CC(N)=O)[C@@]2(C)CCC(=O)NC[C@@H](C)OP(=O)([O-])O[C@H]2[C@@H](O)[C@@H](n3cnc4cc(C)c(C)cc43)O[C@@H]2CO)[C@]2(C)N=C(/C(C)=C3\[NH+]=C(/C=C4\[NH+]=C1[C@@H](CCC(N)=O)C4(C)C)[C@@H](CCC(N)=O)[C@]3(C)CC(N)=O)[C@@H](CCC(N)=O)[C@]2(C)CC(N)=O

Synonyms: [Methionine synthase]-cob(II)alamin

KEGG C06409

Consumed in:
- NADPH + S-Adenosyl-L-methionine + [Methionine synthase]-cob(I)alamin <=> NADP + S-Adenosyl-homocysteine + H+ + [Methionine synthase]-methylcob(I)alamin (rxn06872, EC 1.16.1.8)
- NADPH + 2 S-Adenosyl-L-methionine + 2 [Methionine synthase]-cob(I)alamin <=> NADP + 2 S-Adenosyl-homocysteine + H+ + 2 [Methionine synthase]-methylcob(I)alamin (rxn13985, EC 1.16.1.8)